Pathway figure: Schematic of the process flow for transcriptome and physiological response analyses of yeast cells engineered for enhanced lipid production
Paper: Flow-cytometry-based physiological characterisation and transcriptome analyses reveal a mechanism for reduced cell viability in yeast engineered for increased lipid content. Huadong Peng, et al. Biotechnol Biofuels. 2019;12:98. PMC6477733, F1

Caption: Schematic of the process flow for transcriptome and physiological response analyses of yeast cells engineered for enhanced lipid production. Heavily engineered yeast cells with high lipid content but lower cell growth and viability were first analysed by RNA-seq to identify the key DEG and pathway regulation, which were correlated with the physiological parameters of CMI, ROS, and Δψm, characterized by flow cytometry to determine future metabolic engineering targets. Oxidative stress mitigation was attempted by addition of antioxidants or cell-membrane modification. DEG, differentially expressed genes; CMI, cell-membrane integrity; ROS, reactive oxygen species; Δψm, mitochondrial membrane potential
